# Manoyl oxide
KEGG compound C21725
Also called: (13R)-Manoyl oxide; (13R)-8,13-Epoxylabd-14-ene

## Reactions
Copal-8-ol diphosphate <=> Manoyl oxide + Diphosphate (R11857, EC 4.2.3.190)
